Reaction: H2O + Palatinose 6'-phosphate <-> alpha-D-Glucose 6-phosphate + D-Fructose (SABIO-RK)

Clostridium acetobutylicum: maltose-6'-phosphate glucosidase (EC 3.2.1.122), malH (Q97LM4). Source: Genes malh and pagl of Clostridium acetobutylicum ATCC 824 encode NAD+- and Mn2+-dependent phospho-alpha-glucosidase(s) (PMID 14570887).
  H2O + Palatinose 6'-phosphate => D-Fructose + alpha-D-Glucose 6-phosphate; activated by 1,4-Dithiothreitol; cofactor NAD+, Mn2+; rate law Michaelis-Menten; recombinant; pH 7.5, 37 °C; concentration(Palatinose 6'-phosphate) 0.0002 to 0.003 M, Km(Palatinose 6'-phosphate) 0.00247 M, concentration(unknown compound) 0.05 to 0.15 mg/ml, concentration(NAD+) 0.001 M, Vmax 1e-05 mol s^-1 g^-1, concentration(1,4-Dithiothreitol) 0.02 M, concentration(Mn2+) 0.001 M
Klebsiella pneumoniae: maltose-6'-phosphate glucosidase (EC 3.2.1.122), aglB (Q9AGA6). Source: Metabolism of sucrose and its five linkage-isomeric alpha-D-glucosyl-D-fructoses by Klebsiella pneumoniae. Participation and properties of sucrose-6-phosphate hydrolase and phospho-alpha-glucosidase (PMID 11473129).
  H2O + Palatinose 6'-phosphate => alpha-D-Glucose 6-phosphate + D-Fructose; cofactor Mn2+, NAD+; recombinant; pH 7.5; Km(Palatinose 6'-phosphate) 0.00242 ± 0.00039 M, concentration(NAD+) 0.001 M, Vmax 1.5e-05 ± 1.333e-06 mol s^-1 g^-1, concentration(Palatinose 6'-phosphate) 0.0002 to 0.004 M, concentration(unknown compound) 0.045 mg/ml, concentration(Mn2+) 0.001 M